Pathway: L-asparagine biosynthesis
Organism: Serratia proteamaculans (strain 568)

Class: Amino-acid biosynthesis

Sub-pathway: L-asparagine from L-aspartate (ammonia route)
Step 1 of 1: Aspartate--ammonia ligase, gene asnA (Spro_4905), UniProt A8GLK7, EC 6.3.1.1
  L-aspartate + NH4(+) + ATP = L-asparagine + AMP + diphosphate + H(+) [RHEA:11372]
  Location: Cytoplasm
  Evidence for the pathway: by sequence model
